Regulator: 3-oxopalmitoyl-CoA
Type: small molecule
Organism: Homo sapiens
Identifier: CHEBI:15491

Targets:
- 3-oxopalmitoyl-CoA (small molecule) up-regulates the quantity of myristoyl-CoA(4-) (small molecule) as its precursor. PMID 29551309